MNXR200830: reaction in the MetaNetX namespace

Reaction: a 5'-end 5'-phospho-2'-deoxyribonucleoside-DNA + L-tyrosine = a 5'-end L-tyrosylphosphate-2'-deoxynucleoside-DNA + H2O
Not balanced or not checked.

The same reaction in each source database:
- Rhea 65804: a 5'-end L-tyrosylphosphate-2'-deoxynucleoside-DNA + H2O = a 5'-end 5'-phospho-2'-deoxyribonucleoside-DNA + L-tyrosine + H(+)
